Thromboxane biosynthesis pathway
Overview of Platelet Physiology: Its Hemostatic and Nonhemostatic Role in Disease Pathogenesis. Kakali Ghoshal, et al. ScientificWorldJournal. 2014;2014:781857. PMC3960550, F4

Automatic matches of the figure's words to Homo sapiens gene names (unchecked): CACNA1E, GPR162
